LexA regulon
Tolumonas auensis DSM 9187, RegPrecise 3

Biological process: SOS response
Effector: DNA damage
Regulator family: LexA
Regulator locus tag: Tola_0146
Regulog: LexA - Psychromonadaceae/Aeromonadales
Regulator type: Transcription factor
Regulation mode: repressor
Size: 10 genes in 8 operons
Method: comparative genomics reconstruction; positions are relative to the first gene's start codon

Regulated operons:
- uvrD. Site: TACTGTATAAAAACCCACCC at -58 (score 4.6). Genes: uvrD (Tola_0349): ATP-dependent DNA helicase II.
- recA-Tola_2730. Site: TACTGTATGGATAAACAGTA at -64 (score 5.9). Genes: recA (Tola_2731): Recombinase A; Tola_2730: Regulatory protein RecX.
- ruvA-ruvB. Site: AACTGGATGTTCATCCAGTT at -63 (score 5.2). Genes: ruvA (Tola_2712): Holliday junction DNA helicase RuvA; ruvB (Tola_2711): Holliday junction DNA helicase RuvB.
- recG. Site: ATCTGGATAAATTCACAGTA at -32 (score 5.2). Genes: recG (Tola_0241): ATP-dependent DNA helicase RecG (EC 3.6.1.-).
- uvrA. Site: TACTGGCTATTCATCCAGTG at -68 (score 5.2). Genes: uvrA (Tola_0231): Excinuclease ABC subunit A.
- lexA. Sites: AACTGTATATACTCACAGTT at -47 (score 5.6); ATCTGTATAAAAACACAGGC at -27 (score 5). Genes: lexA (Tola_0146): SOS-response repressor and protease LexA (EC 3.4.21.88).
- recN. Sites: AACTGTTTTAATATACAGTA at -101 (score 5.7); TACTGTATCTATATACAGTA at -61 (score 5.9). Genes: recN (Tola_2260): DNA repair protein RecN.
- dinB. Site: TACTGTGTATTTGTACAGTA at -25 (score 5.5). Genes: dinB (Tola_0804): DNA polymerase IV (EC 2.7.7.7).
